MNXR152622: (3R)-3-Hydroxybutanoyl-[acyl-carrier-protein] hydro-lyase

Reaction: trans-Dodec-2-enoyl-[acp] (MNXM728708) + H2O (WATER) = D-3-Hydroxydodecanoyl-[acp] (MNXM733306)
Not balanced or not checked.
EC numbers: 2.3.1.85 (fatty-acid synthase system); 2.3.1.86 (fatty-acyl-CoA synthase system); 4.2.1.58 (Transferred entry: 4.2.1.59); 4.2.1.59 (3-hydroxyacyl-[acyl-carrier-protein] dehydratase); 4.2.1.60 (Transferred entry: 4.2.1.59); 4.2.1.61 (Transferred entry: 4.2.1.59)

The same reaction in each source database:
- ModelSEED rxn05331 ((3R)-3-Hydroxybutanoyl-[acyl-carrier-protein] hydro-lyase; 3-hydroxyacyl-[acyl-carrier-protein] dehydratase (n-C12:0); 3-hydroxydodecanoyl-[acyl-carrier protein] dehydratase; 3hydroxyacyl-acp dehydratase (c12:0); R04965; fatty-acid synthase): D-3-Hydroxydodecanoyl-[acp] = H2O + (2E)-Dodecenoyl-[acp]
- ModelSEED rxn31325 (fatty-acid synthase; (3R)-3-Hydroxybutanoyl-[acyl-carrier-protein] hydro-lyase; 3-hydroxyacyl-[acyl-carrier-protein] dehydratase (n-C12:0); 3-hydroxydodecanoyl-[acyl-carrier protein] dehydratase; 3hydroxyacyl-acp dehydratase (c12:0); R_R04965_p): D-3-Hydroxydodecanoyl-[acp] = H2O + (2E)-Dodecenoyl-[acp]
